Glycerophospholipid metabolism in Mesoplasma florum (strain ATCC 33453 / NBRC 100688 / NCTC 11704 / L1) (Acholeplasma florum)

Class: Membrane lipid metabolism

Member: Glycerol-3-phosphate dehydrogenase [NAD(P)+], gene gpsA (Mfl200), UniProt Q6F1R6, EC 1.1.1.94
  dihydroxyacetone phosphate + NADH + H(+) => sn-glycerol 3-phosphate + NAD(+) [RHEA:11092]
  dihydroxyacetone phosphate + NADPH + H(+) => sn-glycerol 3-phosphate + NADP(+) [RHEA:11096]
  Location: Cytoplasm
  Evidence for the pathway: by sequence model
